Organism: Homo sapiens
Source: DIANA-TarBase

Experimentally supported targets (13):
- ARHGAP11A (Rho GTPase activating protein 11A)
- FBXO38 (F-box protein 38)
- IPO8 (importin 8)
- KIAA0232 (KIAA0232)
- LTN1 (listerin E3 ubiquitin protein ligase 1)
- NRAS (NRAS proto-oncogene, GTPase)
- PAFAH1B2 (platelet activating factor acetylhydrolase 1b catalytic subunit 2)
- RAP2C (RAP2C, member of RAS oncogene family)
- RFX7 (regulatory factor X7)
- SOCS4 (suppressor of cytokine signaling 4)
- TAB2 (TGF-beta activated kinase 1 (MAP3K7) binding protein 2)
- TWF1 (twinfilin actin binding protein 1)
- YY1 (YY1 transcription factor)

microRNA: hsa-miR-181b-3p
